# spoVFA to dapA operon

Organism: Bacillus subtilis 168
Source: SubtiWiki

Genes in order:
1. spoVFA (BSU_16730): dipicolinate synthase (subunit A)
2. spoVFB (BSU_16740): dipicolinate synthase (subunit B)
3. asd (BSU_16750): aspartate-semialdehyde dehydrogenase
4. dapG (BSU_16760): aspartokinase I (alpha and beta subunits)
5. dapA (BSU_16770): dihydrodipicolinate synthase

Sigma factor: sigK
